Organism: Homo sapiens

Regulation collected from pathway and interaction resources:
FOXP3 (Forkhead box protein P3) regulates transcription of [this gene product] [HTRIdb; PMID 20554955]

Target: DLEU7
Identifier: Q6UYE1
Protein name: Leukemia-associated protein 7